VPRBP: innate immunity interactions
Curated in InnateDB. Organism: Homo sapiens.

- NEDD8 interacts with VPRBP (physical association). affinity chromatography technology, PMID 17609381; affinity chromatography technology, PMID 21145461; anti tag coimmunoprecipitation, epithelial cell, embryonic kidney cell line, PMID 21145461
- VPRBP interacts with CUL4A (physical association). affinity chromatography technology, PMID 18606781; affinity chromatography technology, PMID 17079684; affinity chromatography technology, PMID 17609381; affinity chromatography technology, PMID 21145461; affinity chromatography technology, PMID 19295130; affinity chromatography technology, PMID 17630831; anti tag coimmunoprecipitation, epithelial cell, embryonic kidney cell line, PMID 21145461
- ZNF707 interacts with VPRBP (physical association). anti tag coimmunoprecipitation, epithelial cell, embryonic kidney cell line, PMID 26186194